Organism: Arabidopsis thaliana
Source: PlantGSEA

Genes (41):
- AT1G80280 (alpha/beta-Hydrolases superfamily protein)
- AT4G25260 (Plant invertase/pectin methylesterase inhibitor superfamily protein)
- AT4G34770 (SAUR-like auxin-responsive protein family)
- SAUR63 (SAUR-like auxin-responsive protein family)
- FLA9 (FASCICLIN-like arabinoogalactan 9)
- SAUR27 (SAUR-like auxin-responsive protein family)
- XTH8 (xyloglucan endotransglucosylase/hydrolase 8)
- GATL7 (galacturonosyltransferase-like 7)
- PMR6 (Pectin lyase-like superfamily protein)
- IAA19 (indole-3-acetic acid inducible 19)
- XTH17 (xyloglucan endotransglucosylase/hydrolase 17)
- PIN3 (Auxin efflux carrier family protein)
- PIN4 (Auxin efflux carrier family protein)
- IAA2 (indole-3-acetic acid inducible 2)
- IAA6 (indole-3-acetic acid 6)
- AT5G48900 (Pectin lyase-like superfamily protein)
- AT2G21200 (SAUR-like auxin-responsive protein family)
- AT3G62110 (Pectin lyase-like superfamily protein)
- BXL2 (beta-xylosidase 2)
- PIN7 (Auxin efflux carrier family protein)
- AT1G29500 (SAUR-like auxin-responsive protein family)
- SHY2 (AUX/IAA transcriptional regulator family protein)
- IAA1 (indole-3-acetic acid inducible)
- AGP4 (arabinogalactan protein 4)
- XTH4 (xyloglucan endotransglucosylase/hydrolase 4)
- IAA29 (indole-3-acetic acid inducible 29)
- AT3G49220 (Plant invertase/pectin methylesterase inhibitor superfamily)
- AT5G62340 (Plant invertase/pectin methylesterase inhibitor superfamily protein)
- AT4G34760 (SAUR-like auxin-responsive protein family)
- LGT9 (Nucleotide-diphospho-sugar transferases superfamily protein)
- SAUR9 (SAUR-like auxin-responsive protein family)
- AT1G52070 (Mannose-binding lectin superfamily protein)
- AT2G28080 (UDP-Glycosyltransferase superfamily protein)
- SAUR23 (SAUR-like auxin-responsive protein family)
- AT1G62770 (Plant invertase/pectin methylesterase inhibitor superfamily protein)
- DFL1 (Auxin-responsive GH3 family protein)
- AT1G29430 (SAUR-like auxin-responsive protein family)
- AT5G20820 (SAUR-like auxin-responsive protein family)
- XTH33 (xyloglucan:xyloglucosyl transferase 33)
- AGP7 (arabinogalactan protein 7)
- IAA5 (indole-3-acetic acid inducible 5)

Set: SCHWAGER_4VFB/WT_DN
Repressed in vfb1-1 vfb2-1 vfb3-1 vfb4 (RNAi) Mutants (vfb Mutants) Compared with the Wild Type. Those are Auxin Signaling and Response Genes and Cell Wall Metabolic Genes. (Table  1 PubmedID:17435085)
Collection: Literature
